Organism: Homo sapiens
Source: CollecTRI2
Regulator class: DNA-binding transcription factor
Content: signed links from curated resources and from text mining of abstracts (ExTRI2); counts in brackets are statements of an increase or a decrease

Activated targets (16):
- AMELX (amelogenin X-linked): ExTRI2 (2 up, 0 down); PMID 28955974
- BCL2 (BCL2 apoptosis regulator): ExTRI2, NTNU Curated (5 up, 1 down); PMID 19549844, 21167753, 22000024
- BIN1 (bridging integrator 1): ExTRI2; PMID 21447800
- CD44 (CD44 molecule (IN blood group)): ExTRI2, GEREDB (2 up, 0 down); PMID 17947461
- CDKN1A (cyclin dependent kinase inhibitor 1A): ExTRI2, TRRUST, NTNU Curated (18 up, 20 down); PMID 16142238, 22000024, 14560010, 20190815, 22099967, 12545156, 16706751, 18451802 and 14 more
- CDKN1C (cyclin dependent kinase inhibitor 1C): ExTRI2, NTNU Curated; PMID 14560010
- CDKN2B (cyclin dependent kinase inhibitor 2B): ExTRI2, TRRUST, NTNU Curated, DoRothEA_A (13 up, 6 down); PMID 22000024, 11283613, 19164764, 12244100, 24618291, 25092922, 11283614, 23699408 and 4 more
- EBF1 (EBF transcription factor 1): ExTRI2; PMID 21167753
- EFNB2 (ephrin B2): ExTRI2, GEREDB (2 up, 0 down); PMID 17947461
- ERBB4 (erb-b2 receptor tyrosine kinase 4): ExTRI2; PMID 24586582
- LDLR (low density lipoprotein receptor): ExTRI2, NTNU Curated (3 up, 0 down); PMID 11545736, 14704274
- PRLR (prolactin receptor): ExTRI2; PMID 24586582
- RHOA (ras homolog family member A): NTNU Curated (2 up, 0 down); PMID 22159222, 22235332
- SLC11A1 (solute carrier family 11 member 1): ExTRI2, GEREDB, NTNU Curated (6 up, 2 down); PMID 15506972, 12110671, 12840021
- SMAD4 (SMAD family member 4): ExTRI2; PMID 16167342
- TCF3 (transcription factor 3): ExTRI2; PMID 21167753

Repressed targets (23):
- BBC3 (BCL2 binding component 3): ExTRI2; PMID 21841135, 19901969
- CCND1 (cyclin D1): ExTRI2 (1 up, 2 down); PMID 16537485, 9312026
- CEBPA (CCAAT enhancer binding protein alpha): ExTRI2 (1 up, 1 down); PMID 32040550
- CEBPD (CCAAT enhancer binding protein delta): ExTRI2, NTNU Curated (1 up, 7 down); PMID 20426839, 17471507, 23525087, 32040550
- DVL1 (dishevelled segment polarity protein 1): ExTRI2; PMID 25558878
- ESR1 (estrogen receptor 1): GEREDB; PMID 18847501
- ID2 (inhibitor of DNA binding 2): ExTRI2; PMID 25416780
- JUN (Jun proto-oncogene, AP-1 transcription factor subunit): ExTRI2 (0 up, 2 down); PMID 18314492, 25416780
- KDM8 (lysine demethylase 8 (putative)): ExTRI2; PMID 30127108
- MAPK8 (mitogen-activated protein kinase 8): ExTRI2 (2 up, 6 down); PMID 22184250, 19815509, 20624960
- MXD4 (MAX dimerization protein 4): ExTRI2, GEREDB (2 up, 2 down); PMID 12418961
- MYC (MYC proto-oncogene, bHLH transcription factor): ExTRI2 (0 up, 5 down); PMID 27859590, 19901969
- NDRG2 (NDRG family member 2): NTNU Curated (0 up, 3 down); PMID 17050536, 18455888
- NGFR (nerve growth factor receptor): ExTRI2, NTNU Curated (0 up, 2 down); PMID 21123453
- NTRK1 (neurotrophic receptor tyrosine kinase 1): ExTRI2, NTNU Curated (0 up, 2 down); PMID 21123453
- PMAIP1 (phorbol-12-myristate-13-acetate-induced protein 1): ExTRI2; PMID 21841135
- SOCS1 (suppressor of cytokine signaling 1): ExTRI2; PMID 22000024, 21167753
- SOX2 (SRY-box transcription factor 2): ExTRI2; PMID 25416780
- TFF1 (trefoil factor 1): GEREDB; PMID 18847501
- TNF (tumor necrosis factor): ExTRI2; PMID 37040844
- TNFSF10 (TNF superfamily member 10): ExTRI2; PMID 27358484
- TP53 (tumor protein p53): ExTRI2 (0 up, 2 down); PMID 19901969
- WIF1 (Wnt inhibitory factor 1): ExTRI2, NTNU Curated (1 up, 3 down); PMID 20697356

Targets with no sign in the literature, given a positive sign by the database's default rules (13):
- DDIT3 (DNA damage inducible transcript 3): ExTRI2; PMID 15021909
- ITGB1 (integrin subunit beta 1): ExTRI2; PMID 16391002
- CAMK2N1 (calcium/calmodulin dependent protein kinase II inhibitor 1): IntAct; PMID 26766587
- TOPBP1 (DNA topoisomerase II binding protein 1): ExTRI2; PMID 18923429
- BAX (BCL2 associated X, apoptosis regulator): ExTRI2; PMID 19901969
- TMEM11 (transmembrane protein 11): IntAct; PMID 26766587
- ODC1 (ornithine decarboxylase 1): IntAct; PMID 26766587
- CCR4 (C-C motif chemokine receptor 4): IntAct; PMID 26766587
- LRRN3 (leucine rich repeat neuronal 3): NTNU Curated; PMID 21908575
- PCBP1 (poly(rC) binding protein 1): IntAct; PMID 26766587
- GADD45A (growth arrest and DNA damage inducible alpha): ExTRI2; PMID 15021909
- FOXG1 (forkhead box G1): IntAct; PMID 26766587
- VPS72 (vacuolar protein sorting 72 homolog): IntAct; PMID 26766587

Regulator: ZBTB17 (zinc finger and BTB domain containing 17)
